Pathway figure: Neuroprotective mechanisms of curcumin against drugs of abuse
Paper: Unraveling the protective effects of curcumin against drugs of abuse. Masoud Soltaninejad, et al. Heliyon. 2024 May 15;10(9). PMC11079105, F1

Caption: Overview of the neuroprotective mechanisms of curcumin against drugs of abuse. Curcumin exerts its neuroprotective effects against drugs of abuse, such as methamphetamine, cocaine, morphine, nicotine, and alcohol, through various mechanisms. These mechanisms include inhibition of neuroinflammation, promoting antioxidative responses, decreasing apoptosis, facilitating alpha-synuclein clearance, decreasing opioid mu receptor expression, epigenetic regulation, and activating the CREB/BDNF signaling pathway
